Basic Biology of Oxidative Stress and the Cardiovascular System: Part 1 of 3-Part Series
Basic Biology of Oxidative Stress and the Cardiovascular System: Part 1 of 3-Part Series. Michael N. Sack, et al. J Am Coll Cardiol. ;70(2):196-211. PMC5551687, F2

Multiple stressors on the heart disrupt mitochondrial bioenergetic, calcium, and ROS homeostasis. If the stressors are not excessive, calcium- and ROS-mediated signaling can activate adaptive programs to enable the heart to tolerate and overcome the stressors. Excessive stress with major perturbations in bioenergetics, calcium and/or ROS leads to programed cell death pathway activation and or amplification by mitochondria. It is postulated that the amplitude and rate of onset of the stressors play a role in preferential activation of the necrotic and/or apoptotic pathways. Necrosis is linked to the mitochondrial permeability transition pore (MPTP) with leaking of the IMM, a more destructive cell death program. In contrast, permeabilization of the OMM initiates apoptosis, with the release of apoptogens leading to controlled resorption of the cell. Ca2+ = calcium ion. Other abbreviations as in .
